The endosomal Toll-like receptor 7 (TLR7) in remodelling of the infarcted heart
How do endosomal Toll-like receptors sense and extend ischaemic myocardial injury?. Nikolaos G Frangogiannis. Cardiovasc Res. 2019 Oct 1;115(12):1687-1689. PMC6755353, F1

The role of the endosomal Toll-like receptor 7 (TLR7) in remodelling of the infarcted heart. The study by De Kleijn et al. suggests that endosomal TLR7 may be activated in infarct leucocytes, presumably by single-stranded RNA (ssRNA) released by dying cardiomyocytes, accentuating the immune response and promoting extracellular matrix degradation through release of matrix metalloproteinases (MMPs). Several important questions remain to be answered: (i) How does ssRNA find its way to leucocyte endosomes to activate TLR7? Receptor-mediated endocytosis and autophagic pathways may be implicated. Moreover, release of high-mobility group box protein 1 (HMGB1) following infarction may prime ssRNA for endocytosis. (ii) Which cells exhibit TLR7 activation? TLR7 is constitutively expressed by dendritic cells and B lymphocytes and is markedly induced following inflammation in macrophages and in non-immune cell types. (iii) Which downstream signals mediate the effects of TLR7 in the infarcted heart? Following interaction with ssRNA in endosomes, TLR7 dimerizes and may activate nuclear factor (NF)-κB and mitogen-activated protein kinase (MAPK) through a myeloid differentiation primary response protein 88 (MyD88)-dependent pathway, thus inducing synthesis of cytokines and chemokines. TLR7-mediated MMP secretion may also play a role in mediating cardiac rupture and adverse remodelling of the infarcted heart. Additional symbols: IL, interleukin; TNF, tumour necrosis factor; IRAK, interleukin-1 receptor-associated kinase.

Possible Homo sapiens genes, matched automatically to the figure's text: IL1B, IRAK1, IRAK4, TLR7, MYD88, HMGB1
